BioModels MODEL1303260011: Smallbone2013 - Glycolysis in S.cerevisiae - Iteration 11

Organism: Saccharomyces cerevisiae

Smallbone2013 - Glycolysis in S.cerevisiae - Iteration 11
This model is described in the article:
A model of yeast glycolysis based on a consistent kinetic characterization of all its enzymes
Kieran Smallbone, Hanan L. Messiha, Kathleen M. Carroll, Catherine L. Winder, Naglis Malys, Warwick B. Dunn, Ettore Murabito, Neil Swainston, Joseph O. Dada, Farid Khan, Pınar Pir, Evangelos Simeonidis, Irena Spasić, Jill Wishart, Dieter Weichart, Neil W. Hayes, Daniel Jameson, David S. Broomhead, Stephen G. Oliver, Simon J. Gaskell, John E.G. McCarthy, Norman W. Paton, Hans V. Westerhoff, Douglas B. Kell, Pedro Mendes
FEBS Letters (in press)
Abstract:
We present an experimental and computational pipeline for the generation of kinetic models of metabolism, and demonstrate its application to glycolysis in Saccharomyces cerevisiae. Starting from an approximate mathematical model, we employ a “cycle of knowledge” strategy, identifying the steps with most control over flux. Kinetic parameters of the individual isoenzymes within these steps are measured experimentally under a standardised set of conditions. Experimental strategies are applied to establish a set of in vivo concentrations for isoenzymes and metabolites. The data are integrated into a mathematical model that is used to predict a new set of metabolite concentrations and reevaluate the control properties of the system. This bottom-up modelling study reveals that control over the metabolic network most directly involved in yeast glycolysis is more widely distributed than previously thought.

Compartments: cell (size 1) GO:0005829; extracellular (size 1) GO:0005576

Species
- ADP: in cell; initial 1.29; CHEBI:16761; KEGG C00008
- ATP: in cell; initial 4.29; CHEBI:15422; KEGG C00002
- acetaldehyde: symbol AcAld; in cell; initial 0.178141; CHEBI:15343; KEGG C00084
- 1,3-bisphosphoglycerate: symbol BPG; in cell; initial 0.000736873; CHEBI:16001; KEGG C00236
- dihydroxyacetone phosphate: symbol DHAP; in cell; initial 0.290344; CHEBI:16108; KEGG C00111
- fructose 1,6-bisphosphate: symbol F16bP; in cell; initial 1.1458; CHEBI:28013; KEGG C05378
- fructose 6-phosphate: symbol F6P; in cell; initial 0.0588603; CHEBI:16084; KEGG C05345
- glucose 1-phosphate: symbol G1P; in cell; initial 0.134812; CHEBI:16077
- glycerol 3-phosphate: symbol G3P; in cell; initial 0.0685007; CHEBI:15978; KEGG C00093
- glucose 6-phosphate: symbol G6P; in cell; initial 0.193121; CHEBI:17665; KEGG C00668
- glyceraldehyde 3-phosphate: symbol GAP; in cell; initial 0.0789728; CHEBI:29052; KEGG C00118
- glucose [cell]: symbol GLC; initial 1.57; CHEBI:4167; KEGG C00031
- NAD: in cell; initial 1.50329; CHEBI:15846; KEGG C00003
- 2-phosphoglycerate: symbol P2G; in cell; initial 0.0169345; CHEBI:17835; KEGG C00631
- 3-phosphoglycerate: symbol P3G; in cell; initial 0.117456; CHEBI:17794; KEGG C00197
- phosphoenolpyruvate: symbol PEP; in cell; initial 0.152501; CHEBI:18021; KEGG C00074
- pyruvate: symbol PYR; in cell; initial 0.527118; CHEBI:15361; KEGG C00022
- trehalose 6-phosphate: symbol T6P; in cell; initial 0.02; CHEBI:18283
- UDP: in cell; initial 0.2815; CHEBI:17659
- UTP: in cell; initial 0.6491; CHEBI:46398
- AMP: in cell; initial 0.44; fixed; CHEBI:16027; KEGG C00020
- NADH: in cell; initial 0.0867097; fixed; CHEBI:16908; KEGG C00004
- UDP glucose: symbol UDG; in cell; initial 0.467246; fixed; CHEBI:18066
- acetate: symbol ACE; in cell; initial 55.7501; fixed; CHEBI:30089
- ethanol: symbol EtOH; in cell; initial 55.4726; fixed; CHEBI:16236; KEGG C00469
- fructose 2,6-bisphosphate: symbol F26bP; in cell; initial 0.003; fixed; CHEBI:28602; KEGG C00665
- glucose [extracellular]: symbol GLCx; initial 74; fixed; CHEBI:4167; KEGG C00031
- glycerol: symbol GLY; in cell; initial 0.15; fixed; CHEBI:17754; KEGG C00116
- succinate: symbol SUC; in cell; initial 0; fixed; CHEBI:30031; KEGG C00042
- trehalose: symbol TRH; in cell; initial 0.00384697; fixed; CHEBI:16551; KEGG C01083
- ADH1: in cell; initial 0.0409771; fixed
- ADH5: in cell; initial 0.0010625; fixed
- CDC19: in cell; initial 0.512098; fixed
- ENO1: in cell; initial 0.171593; fixed
- ENO2: in cell; initial 0.493612; fixed
- FBA1: in cell; initial 0.334599; fixed
- GLK1: in cell; initial 0.0112717; fixed
- GPD1: in cell; initial 0.00170878; fixed
- GPD2: in cell; initial 0.000198351; fixed
- GPM1: in cell; initial 0.1825; fixed
- HOR2: in cell; initial 0.00136837; fixed
- HXK1: in cell; initial 0.00419519; fixed
- HXK2: in cell; initial 0.0153328; fixed
- PDC1: in cell; initial 0.266953; fixed
- PDC5: in cell; initial 0.00308869; fixed
- PDC6: in cell; initial 0.00163522; fixed
- PFK1: in cell; initial 0.0116963; fixed
- PFK2: in cell; initial 0.00975916; fixed
- PGI1: in cell; initial 0.0345727; fixed
- PGK1: in cell; initial 0.0644142; fixed
- PGM1: in cell; initial 0.000815574; fixed; SGD S000001610; UniProt P33401 PGM1
- PGM2: in cell; initial 0.000314672; fixed; SGD S000004711; UniProt P37012 PGM2
- PYK2: in cell; initial 0.00151748; fixed
- RHR2: in cell; initial 0.0127951; fixed
- TDH1: in cell; initial 0.0877162; fixed
- TDH2: in cell; initial 0; fixed
- TDH3: in cell; initial 1.0511; fixed
- TPI1: in cell; initial 0.0735895; fixed
- TPS1: in cell; initial 0.00084812; fixed; SGD S000000330; UniProt Q00764 TPS1
- TPS2: in cell; initial 0.000664963; fixed; SGD S000002481; UniProt P31688 TPS2
- UGP1: in cell; initial 0.00155053; fixed; SGD S000001518; UniProt P32861 UGP1

Reactions
1. alcohol dehydrogenase (biochemical reaction): acetaldehyde + NADH <=> ethanol + NAD
   modifiers: ADH1, ADH5, acetaldehyde, NADH, ethanol, NAD
   rate = cell * rmm_bb(AcAld, NADH, EtOH, NAD, Vmax, Kacald, Kiacald, Knadh, Kinadh, Ketoh, Kietoh, Knad, Kinad, Keq)
   with Vmax = 111.335 mM per second, Ketoh = 17 mM, Kinad = 0.92 mM, Keq = 14492.8, Knad = 0.17 mM, Knadh = 0.11 mM, Kinadh = 0.031 mM, Kacald = 1.11 mM, Kiacald = 1.1 mM, Kietoh = 90 mM
   KEGG R00754, EC 1.1.1.1, GO:0004022
2. adenylate kinase (biochemical reaction): 2 ADP <=> ATP + AMP
   modifiers: ADP, AMP, ATP
   rate = cell * rma(ADP * ADP, AMP * ATP, k, Keq)
   with k = 0.75 per mM per second, Keq = 0.45
   EC 2.7.4.3, GO:0004017, KEGG R00127
3. ATPase (biochemical reaction): ATP => ADP
   modifier: ATP
   rate = cell * imm1_np(ATP, Vmax, Katp)
   with Vmax = 1.13333 mM per second, Katp = 3 mM
   GO:0016887
4. enolase (biochemical reaction): 2-phosphoglycerate <=> phosphoenolpyruvate
   modifiers: ENO1, ENO2, 2-phosphoglycerate, phosphoenolpyruvate
   rate = cell * rmm1(P2G, PEP, Vmax, Kp2g, Kpep, Keq)
   with Vmax = 3.36 mM per second, Kp2g = 0.04 mM, Keq = 6.7, Kpep = 0.5 mM
   KEGG R00658, EC 4.2.1.11, GO:0004634
5. fructosebisphosphate aldolase (biochemical reaction): fructose 1,6-bisphosphate <=> dihydroxyacetone phosphate + glyceraldehyde 3-phosphate
   modifiers: FBA1 (raises the rate), fructose 1,6-bisphosphate, dihydroxyacetone phosphate, glyceraldehyde 3-phosphate
   rate = cell * rmm_ub(F16bP, DHAP, GAP, FBA1 * kcat, Kf16bp, Kdhap, Kgap, Kigap, Keq)
   with kcat = 4.139 per second, Kf16bp = 0.4507 mM, Keq = 0.069 mM, Kdhap = 2 mM, Kgap = 2.4 mM, Kigap = 10 mM
   KEGG R01068, EC 4.1.2.13, GO:0004332
6. glycerol 3-phosphate dehydrogenase (biochemical reaction): dihydroxyacetone phosphate + NADH <=> glycerol 3-phosphate + NAD
   modifiers: ADP (lowers the rate), ATP (lowers the rate), fructose 1,6-bisphosphate (lowers the rate), GPD1, GPD2, dihydroxyacetone phosphate, NADH, glycerol 3-phosphate, NAD
   rate = cell * rmm2_3i(DHAP, NADH, G3P, NAD, F16bP, ATP, ADP, Vmax, Kdhap, Knadh, Kg3p, Knad, Kfbp, Katp, Kadp, Keq)
   with Vmax = 0.783333 mM per second, Knadh = 0.023 mM, Kdhap = 0.54 mM, Keq = 10000, Kfbp = 4.8 mM, Katp = 0.73 mM, Kadp = 2 mM, Knad = 0.93 mM, Kg3p = 1.2 mM
   EC 1.1.1.94, KEGG R00842
7. phosphoglyceromutase (biochemical reaction): 3-phosphoglycerate <=> 2-phosphoglycerate
   modifiers: GPM1, 3-phosphoglycerate, 2-phosphoglycerate
   rate = cell * rmm1(P3G, P2G, Vmax, Kp3g, Kp2g, Keq)
   with Vmax = 43.0833 mM per second, Kp3g = 1.2 mM, Keq = 0.19, Kp2g = 0.08 mM
   EC 5.4.2.1, GO:0004619, KEGG R01518
8. glycerol 3-phosphatase (biochemical reaction): glycerol 3-phosphate => glycerol
   modifiers: HOR2, RHR2, glycerol 3-phosphate
   rate = cell * imm1_np(G3P, Vmax, Kg3p)
   with Vmax = 0.883333 mM per second, Kg3p = 3.5 mM
   EC 3.1.3.21, KEGG R00841
9. hexokinase [GLK1] (biochemical reaction): glucose [cell] + ATP <=> glucose 6-phosphate + ADP
   modifiers: GLK1 (raises the rate), glucose [cell], ATP, glucose 6-phosphate, ADP
   rate = cell * rmm2(GLC, ATP, G6P, ADP, GLK1 * kcat, Kglc, Katp, Kg6p, Kadp, Keq_HXK)
   with kcat = 0.0721 per second, Kglc = 0.0106 mM, Katp = 0.865 mM, Kg6p = 30 mM, Kadp = 0.23 mM
   KEGG R02848, EC 2.7.1.1, GO:0004396
10. hexokinase [HXK1] (biochemical reaction): glucose [cell] + ATP <=> glucose 6-phosphate + ADP
   modifiers: HXK1 (raises the rate), trehalose 6-phosphate (lowers the rate), glucose [cell], ATP, glucose 6-phosphate, ADP
   rate = cell * hxk_t6p(GLC, ATP, G6P, ADP, T6P, HXK1 * kcat, Kglc, Katp, Kg6p, Kadp, Kit6p, Keq_HXK)
   with kcat = 10.2 per second, Kglc = 0.15 mM, Katp = 0.293 mM, Kg6p = 30 mM, Kadp = 0.23 mM, Kit6p = 0.2 mM
   KEGG R02848, EC 2.7.1.1, GO:0004396
11. hexokinase [HXK2] (biochemical reaction): glucose [cell] + ATP <=> glucose 6-phosphate + ADP
   modifiers: HXK2 (raises the rate), trehalose 6-phosphate (lowers the rate), glucose [cell], ATP, glucose 6-phosphate, ADP
   rate = cell * hxk_t6p(GLC, ATP, G6P, ADP, T6P, HXK2 * kcat, Kglc, Katp, Kg6p, Kadp, Kit6p, Keq_HXK)
   with kcat = 63.1 per second, Kglc = 0.2 mM, Katp = 0.195 mM, Kg6p = 30 mM, Kadp = 0.23 mM, Kit6p = 0.04 mM
   KEGG R02848, EC 2.7.1.1, GO:0004396
12. pyruvate decarboxylase [PDC1] (biochemical reaction): pyruvate => acetaldehyde
   modifiers: PDC1 (raises the rate), pyruvate
   rate = cell * imm1_np(PYR, PDC1 * kcat, Kpyr)
   with kcat = 12.14 per second, Kpyr = 8.5 mM
   KEGG R00636, EC 4.1.1.1, GO:0004737
13. pyruvate decarboxylase [PDC5] (biochemical reaction): pyruvate => acetaldehyde
   modifiers: PDC5 (raises the rate), pyruvate
   rate = cell * imm1_np(PYR, PDC5 * kcat, Kpyr)
   with kcat = 10.32 per second, Kpyr = 7.08 mM
   KEGG R00636, EC 4.1.1.1, GO:0004737
14. pyruvate decarboxylase [PDC6] (biochemical reaction): pyruvate => acetaldehyde
   modifiers: PDC6 (raises the rate), pyruvate
   rate = cell * imm1_np(PYR, PDC6 * kcat, Kpyr)
   with kcat = 9.21 per second, Kpyr = 2.92 mM
   KEGG R00636, EC 4.1.1.1, GO:0004737
15. phosphofructokinase (biochemical reaction): ATP + fructose 6-phosphate => ADP + fructose 1,6-bisphosphate
   modifiers: AMP (raises the rate), fructose 2,6-bisphosphate (raises the rate), PFK1, PFK2, fructose 6-phosphate, ATP, fructose 1,6-bisphosphate, ADP
   rate = cell * pfk_keq(F6P, ATP, F16bP, ADP, AMP, F26bP, min(PFK1, PFK2) * kcat, gR, Kf6p, Katp, L0, Ciatp, Kiatp, Camp, Kamp, Cf26, Kf26, Cf16, Kf16, Catp, Kadp, Keq)
   with kcat = 209.6 per second, gR = 5.12, Kf6p = 0.1 mM, Katp = 0.71 mM, L0 = 0.66, Ciatp = 100, Kiatp = 0.65 mM, Camp = 0.0845, Kamp = 0.0995 mM, Cf26 = 0.0174, Kf26 = 0.000682 mM, Cf16 = 0.397, Kf16 = 0.111 mM, Catp = 3, Kadp = 1 mM, Keq = 800
   EC 2.7.1.11, GO:0003872, KEGG R00756
16. phosphoglucose isomerase (biochemical reaction): glucose 6-phosphate <=> fructose 6-phosphate
   modifiers: PGI1 (raises the rate), glucose 6-phosphate, fructose 6-phosphate
   rate = cell * rmm1(G6P, F6P, PGI1 * kcat, Kg6p, Kf6p, Keq)
   with kcat = 487.36 per second, Kg6p = 1.0257 mM, Keq = 0.29, Kf6p = 0.307 mM
   KEGG R00771, EC 5.3.1.9, GO:0004347
17. 3-phosphoglycerate kinase (biochemical reaction): ADP + 1,3-bisphosphoglycerate <=> ATP + 3-phosphoglycerate
   modifiers: PGK1, 1,3-bisphosphoglycerate, ADP, 3-phosphoglycerate, ATP
   rate = cell * rmm2(BPG, ADP, P3G, ATP, Vmax, Kbpg, Kadp, Kp3g, Katp, Keq)
   with Vmax = 259.22 mM per second, Keq = 3200, Kp3g = 0.53 mM, Katp = 0.3 mM, Kbpg = 0.003 mM, Kadp = 0.2 mM
   KEGG R01512, EC 2.7.2.3, GO:0004618
18. phosphoglucomutase (biochemical reaction): glucose 6-phosphate <=> glucose 1-phosphate
   modifiers: PGM1, PGM2, glucose 6-phosphate, glucose 1-phosphate
   rate = rescale_TRH * cell * rmm1(G6P, G1P, Vmax, Kg6p, Kg1p, Keq)
   with Vmax = 0.00590833 mM per second, Kg6p = 0.05 mM, Kg1p = 0.023 mM, Keq = 0.1667
   EC 5.4.2.2
19. pyruvate kinase (biochemical reaction): ADP + phosphoenolpyruvate <=> ATP + pyruvate
   modifiers: CDC19, PYK2, phosphoenolpyruvate, ADP, pyruvate, ATP
   rate = cell * rmm2(PEP, ADP, PYR, ATP, Vmax, Kpep, Kadp, Kpyr, Katp, Keq)
   with Vmax = 16.6667 mM per second, Kpep = 0.14 mM, Kadp = 0.53 mM, Keq = 6500, Kpyr = 21 mM, Katp = 1.5 mM
   KEGG R00200, EC 2.7.1.40, GO:0004743
20. glyceraldehyde phosphate dehydrogenase [TDH1] (biochemical reaction): glyceraldehyde 3-phosphate + NAD <=> 1,3-bisphosphoglycerate + NADH
   modifiers: TDH1 (raises the rate), glyceraldehyde 3-phosphate, NAD, 1,3-bisphosphoglycerate, NADH
   rate = cell * rmm2(GAP, NAD, BPG, NADH, TDH1 * kcat, Kgap, Knad, Kbpg, Knadh, Keq_TDH)
   with kcat = 19.12 per second, Kgap = 0.495 mM, Knad = 0.09 mM, Kbpg = 0.0098 mM, Knadh = 0.06 mM
   KEGG R01061, EC 1.2.1.12, GO:0004365
21. glyceraldehyde phosphate dehydrogenase [TDH2] (biochemical reaction): glyceraldehyde 3-phosphate + NAD <=> 1,3-bisphosphoglycerate + NADH
   modifiers: TDH2 (raises the rate), glyceraldehyde 3-phosphate, NAD, 1,3-bisphosphoglycerate, NADH
   rate = cell * rmm2(GAP, NAD, BPG, NADH, TDH2 * kcat, Kgap, Knad, Kbpg, Knadh, Keq_TDH)
   with kcat = 8.633 per second, Kgap = 0.77 mM, Knad = 0.09 mM, Kbpg = 0.0098 mM, Knadh = 0.06 mM
   KEGG R01061, EC 1.2.1.12, GO:0004365
22. glyceraldehyde phosphate dehydrogenase [TDH3] (biochemical reaction): glyceraldehyde 3-phosphate + NAD <=> 1,3-bisphosphoglycerate + NADH
   modifiers: TDH3 (raises the rate), glyceraldehyde 3-phosphate, NAD, 1,3-bisphosphoglycerate, NADH
   rate = cell * rmm2(GAP, NAD, BPG, NADH, TDH3 * kcat, Kgap, Knad, Kbpg, Knadh, Keq_TDH)
   with kcat = 18.162 per second, Kgap = 0.423 mM, Knad = 0.09 mM, Kbpg = 0.909 mM, Knadh = 0.06 mM
   KEGG R01061, EC 1.2.1.12, GO:0004365
23. triosephosphate isomerase (biochemical reaction): dihydroxyacetone phosphate <=> glyceraldehyde 3-phosphate
   modifiers: TPI1, dihydroxyacetone phosphate, glyceraldehyde 3-phosphate
   rate = cell * rma(DHAP, GAP, k, Keq)
   with k = 7500 per second, Keq = 0.045
   KEGG R01015, EC 5.3.1.1, GO:0004807
24. T6P phosphatase (biochemical reaction): trehalose 6-phosphate => trehalose
   modifiers: TPS1, TPS2, trehalose 6-phosphate
   rate = rescale_TRH * cell * imm1_np(T6P, Vmax, Kt6p)
   with Vmax = 0.108333 mM per second, Kt6p = 0.5 mM
   EC 3.1.3.12
25. T6P synthase (biochemical reaction): glucose 6-phosphate + UDP glucose => trehalose 6-phosphate + UDP
   modifiers: TPS1, TPS2, glucose 6-phosphate, UDP glucose
   rate = rescale_TRH * cell * imm2_np(G6P, UDG, Vmax, Kg6p, Kudg)
   with Vmax = 0.02285 mM per second, Kg6p = 3.8 mM, Kudg = 0.886 mM
   EC 2.4.1.15
26. UDP glucose phosphorylase (biochemical reaction): glucose 1-phosphate + UTP => UDP glucose
   modifiers: UGP1, UTP, glucose 1-phosphate, UDP glucose
   rate = rescale_TRH * cell * ugp_fun(UTP, G1P, UDG, Vmax, Kutp, Kiutp, Kg1p, Kiudg)
   with Vmax = 0.613667 mM per second, Kutp = 0.11 mM, Kiutp = 0.11 mM, Kg1p = 0.32 mM, Kiudg = 0.0035 mM
   EC 2.7.7.9
27. acetate branch (biochemical reaction): acetaldehyde + NAD => acetate + NADH
   modifiers: acetaldehyde, NAD
   rate = cell * ima(AcAld * NAD, k)
   with k = 0.0055434 per mM per second
   GO:0006105
28. succinate branch (biochemical reaction): pyruvate + 3 NAD => 0.75 succinate + 3 NADH
   modifiers: pyruvate, NAD
   rate = cell * ima(PYR * NAD, k)
   with k = 0.00549664 per mM per second
   GO:0006105
29. UDP to UTP pseudoreaction (biochemical reaction): UDP + ATP => UTP + ADP
   modifiers: UDP, ATP
   rate = rescale_TRH * cell * ima(UDP * ATP, k)
   with k = 0.00345027 per mM per second
30. glucose transport (transport): glucose [extracellular] <=> glucose [cell]
   modifiers: glucose [extracellular], glucose [cell]
   rate = cell * fd(GLCx, GLC, Vmax, Kglc, Ki)
   with Vmax = 3.35 mM per second, Kglc = 0.9 mM, Ki = 0.91
   GO:0015758

Rules and equations
- AMP = max(sum_AXP - ATP - ADP, 0)
- NADH = max(sum_NAD - NAD, 0)
- UDG = max(sum_UXP - UTP - UDP, 0)
- energy_charge = (ATP + ADP / 2) / sum_AXP
- fit_conc = sqrt(((1 - DHAP * volume * NA / 3496987)^2 + (1 - F16bP * volume * NA / 13800392)^2 + (1 - F6P * volume * NA / 708930)^2 + (1 - G6P * volume * NA / 2326001)^2 + (1 - GAP * volume * NA / 951170)^2 + (1 - GLC * volume * NA / 18909525)^2 + (1 - PEP * volume * NA / 1836769)^2 + (1 - PYR * volume * NA / 6348755)^2 + (1 - sum_PXG * volume * NA / 1618640)^2) / 9)
- sum_PXG = P2G + P3G

Functions
- fd(S, P, V, K, Ki) = V * (S - P) / K / (1 + S / K + P / K + Ki * S / K * P / K)
- rmm2(S1, S2, P1, P2, V, KS1, KS2, KP1, KP2, Keq) = V * (S1 * S2 / (KS1 * KS2) - P1 * P2 / (KS1 * KS2 * Keq)) / ((1 + S1 / KS1 + P1 / KP1) * (1 + S2 / KS2 + P2 / KP2))
- rmm1(S, P, V, KS, KP, Keq) = V * (S / KS - P / (KS * Keq)) / (1 + S / KS + P / KP)
- rmm_ub(S, P1, P2, V, KS, KP1, KP2, KiP2, Keq) = V * (S / KS - P1 * P2 / (KS * Keq)) / (1 + S / KS + P1 / KP1 + P2 / KP2 + S * P2 / (KS * KiP2) + P1 * P2 / (KP1 * KP2))
- rma(S, P, k, Keq) = k * (S - P / Keq)
- hill(S, Vmax, KS, nH) = Vmax * (S / KS)^nH / (1 + (S / KS)^nH)
- rmm_bb(S1, S2, P1, P2, V, KS1, KiS1, KS2, KiS2, KP1, KiP1, KP2, KiP2, Keq) = V * (S1 * S2 / (KS1 * KiS2) - P1 * P2 / (KS1 * KiS2 * Keq)) / (1 + S2 / KiS2 + S1 * KS2 / (KiS2 * KS1) + P1 * KP2 / (KiP2 * KP1) + P2 / KiP2 + S1 * S2 / (KiS2 * KS1) + S2 * P1 * KP2 / (KiS2 * KiP2 * KP1) + S1 * P2 * KS2 / (KiS2 * KiP2 * KS1) + P1 * P2 / (KP1 * KiP2) + S1 * S2 * P1 / (KiS2 * KiP1 * KS1) + S1 * P1 * P2 / (KiS1 * KiP2 * KP1))
- ima(S, k) = k * S
- pfk_keq(F6P, ATP, F16bP, ADP, AMP, F26bP, Vmax, gR, Kf6p, Katp, L0, Ciatp, Kiatp, Camp, Kamp, Cf26, Kf26, Cf16, Kf16, Catp, Kadp, Keq) = Vmax * gR * F6P / Kf6p * ATP / Katp * (1 - F16bP * ADP / (F6P * ATP) / Keq) * (1 + F6P / Kf6p + ATP / Katp + gR * F6P / Kf6p * ATP / Katp + F16bP / Kf16 + ADP / Kadp + gR * F16bP / Kf16 * ADP / Kadp) / ((1 + F6P / Kf6p + ATP / Katp + gR * F6P / Kf6p * ATP / Katp + F16bP / Kf16 + ADP / Kadp + gR * F16bP / Kf16 * ADP / Kadp)^2 + L0 * ((1 + Ciatp * ATP / Kiatp) / (1 + ATP / Kiatp))^2 * ((1 + Camp * AMP / Kamp) / (1 + AMP / Kamp))^2 * ((1 + Cf26 * F26bP / Kf26 + Cf16 * F16bP / Kf16) / (1 + F26bP / Kf26 + F16bP / Kf16))^2 * (1 + Catp * ATP / Katp)^2)
- max(a, b) = (a + b + abs(a - b)) / 2
- imm1_np(S, V, KS) = V * S / KS / (1 + S / KS)
- rmm2_3i(S1, S2, P1, P2, i1, i2, i3, V, KS1, KS2, KP1, KP2, Ki1, Ki2, Ki3, Keq) = V / (KS1 * KS2) * (S1 * S2 - P1 * P2 / Keq) / ((1 + i1 / Ki1 + i2 / Ki2 + i3 / Ki3) * (1 + S1 / KS1 + P1 / KP1) * (1 + S2 / KS2 + P2 / KP2))
- min(a, b) = (a + b - abs(a - b)) / 2
- imm2_np(S1, S2, V, KS1, KS2) = V * S1 * S2 / (KS1 * KS2) / ((1 + S1 / KS1) * (1 + S2 / KS2))
- ugp_fun(UTP, G1P, UDG, Vmax, Kutp, Kiutp, Kg1p, Kiudg) = Vmax * UTP * G1P / (Kutp * Kg1p) / (Kiutp / Kutp + UTP / Kutp + G1P / Kg1p + UTP * G1P / (Kutp * Kg1p) + Kiutp / Kutp * UDG / Kiudg + G1P * UDG / (Kg1p * Kiudg))
- hxk_t6p(S1, S2, P1, P2, I, V, KS1, KS2, KP1, KP2, KI, Keq) = V * (S1 * S2 / (KS1 * KS2) - P1 * P2 / (KS1 * KS2 * Keq)) / ((1 + S1 / KS1 + P1 / KP1 + I / KI) * (1 + S2 / KS2 + P2 / KP2))

Parameters
Keq_HXK = 2000; Keq_TDH = 0.00533413; NA (Avogadro constant) = 6.02214e+20 per mmol; rescale_TRH = 38.8857; sum_AXP = 6.02 mM; sum_NAD = 1.59 mM; sum_UXP = 1.39785 mM; volume = 2e-14 litre

Initial assignments
- ADH1 = 493540 / volume / NA
- ADH5 = 12797 / volume / NA
- ACE = 671469373 / volume / NA
- CDC19 = 6167846 / volume / NA
- DHAP = 3496987 / volume / NA
- EtOH = 668127260 / volume / NA
- ENO1 = 2066714 / volume / NA
- ENO2 = 5945196 / volume / NA
- F16bP = 13800392 / volume / NA
- F6P = 708930 / volume / NA
- FBA1 = 4030000 / volume / NA
- G6P = 2326001 / volume / NA
- GAP = 951170 / volume / NA
- GLC = 18909525 / volume / NA
- GPM1 = 2198082 / volume / NA
- GLK1 = 135760 / volume / NA
- G3P = 825042 / volume / NA
- GPD1 = 20581 / volume / NA
- GPD2 = 2389 / volume / NA
- G1P = 1623715 / volume / NA
- HXK1 = 50528 / volume / NA
- HXK2 = 184673 / volume / NA
- HOR2 = 16481 / volume / NA
- PEP = 1836769 / volume / NA
- PYR = 6348755 / volume / NA
- PDC1 = 3215253 / volume / NA
- PDC5 = 37201 / volume / NA
- PDC6 = 19695 / volume / NA
- PFK1 = 140873 / volume / NA
- PFK2 = 117542 / volume / NA
- PGI1 = 416403 / volume / NA
- PGK1 = 775823 / volume / NA
- PYK2 = 18277 / volume / NA
- PGM1 = 9823 / volume / NA
- PGM2 = 3790 / volume / NA
- RHR2 = 154108 / volume / NA
- TRH = 46334 / volume / NA
- TDH1 = 1056478 / volume / NA
- TDH3 = 12659757 / volume / NA
- TPI1 = 886332 / volume / NA
- TPS1 = 10215 / volume / NA
- TPS2 = 8009 / volume / NA
- UGP1 = 18675 / volume / NA